hormone
Organism: Homo sapiens
Source: DGIdb, functional category of intercellular communication
Parent category: ligand

Members (100):
1. ADIPOQ, ADM, ADM2, AGT, AMH, ANGPTL8, APELA, APLN, BGLAP, BMP10, C1QTNF12, C1QTNF9, CALCA, CCK, CCL25, CGA, CGB1, CGB2, CGB7, CGB8, CHGB, COPA, CRH, CSH1, CSH2, CSHL1, EDN1, EDN2, EDN3, ENHO, EPO, ERFE, FBN2, FNDC5, GALP, GAST, GCG, GDF15, GH1, GH2, GIP, GNRH1, GNRH2, GPHA2, GPHB5, GUCA2A, HAMP, IAPP, IGF1, IGF2
2. INHA, INHBA, INHBB, INHBC, INHBE, INS, INS-IGF2, INSL3, INSL4, INSL5, INSL6, KL, KNG1, LEP, LHB, METRN, METRNL, MLN, NMB, NPPA, NPPB, NPPC, OSTN, POMC, PPY, PRL, PRLH, PTH, PTHLH, PYY, REG3A, RETN, RETNLB, RLN1, RLN2, RLN3, SCT, SST, STC1, STC2, TG, THPO, TSHB, TTR, UCN2, UCN3, UTS2, UTS2B, VGF, VIP